Pathway figure: Brain metabolism of ethanol
Paper: Recent advances in alcohol metabolism: from the gut to the brain. Modan R. Goldman, et al. Physiol Rev. 2025 Oct 01;105(4). PMC12345593, F5

Caption: The oxidation of alcohol in the brain involves the same three pathways as those described for the liver. However, the catalase pathway is the most important pathway in the brain, followed by CYP2E1, and ADH plays only a minimal role. In astrocytes: Ethanol is mostly metabolized to acetaldehyde by catalase and subsequently to acetate by ALDH2. Acetate is incorporated into the tricarboxylic acid (TCA) cycle as acetyl-CoA, contributing to glutamate synthesis. Glutamate is converted into glutamine by glutamine synthetase (GS) and transferred to neurons. In neurons: Ethanol is mostly oxidized to acetaldehyde by CYP2E1 in the endoplasmic reticulum, followed by conversion to acetate by ALDH1 in the cytosol. Acetate enters the TCA cycle as acetyl-CoA, contributing to glutamate synthesis. Glutamate is further converted to gamma-aminobutyric acid (GABA) via glutamic acid decarboxylase (GAD), modulating inhibitory neurotransmission. Importantly, glutamine supplied by astrocytes can be converted back to glutamate and GABA in neurons. Recent findings from preclinical models suggest that cerebellar astrocytic ALDH2-generated acetate mediates alcohol-induced elevation of GABA concentrations and its associated motor impairment (139). Created with BioRender.com
